SynGO synapse annotation of Pak
Organism: Drosophila melanogaster
Type: Gene Ontology causal activity model
Rationale: Figure 3. Decreased quantal size and normal homeostatic compensation at Pak mutant NMJ. A, Quantification of quantal size in control (filled bar) and experimental genotypes (open bars). Wild-type and heterozygous controls [Df(3R)Win11/+ and Pak6/+; GluRIIASP16/+] have quantal sizes equal to 1.1 ± 0.1 mV (n = 6), 0.98 ± 0.7 mV (n = 6), and 0.96 ± 0.83 mV (n = 5), respectively. Experimental genotypes all showed significant decreases in quantal size: Pak6/Df(3R)Win11, 0.73 ± 0.07 mV, n = 6; GluRIIASP16, 0.51 ± 0.01 mV, n = 18; GluRIIASP16; Pak6/+, 0.46 ± 0.02 mV, n = 5; GluRIIASP16; Pak3/Pak6, 0.4 ± 0.01, n = 7. There is also a small, yet statistically significant, difference between GluRIIASP16 and GluRIIASP16; Pak3/Pak6. B, Quantification of quantal content in control (filled bars) and experimental genotypes (open bars). There is no difference in quantal content comparing the experimental genotype Pak6/Df(3R) Win11 with wildtype or experimental controls. Values are as follows: wildtype, 34.5 ± 1.5, n = 6; Df(3R)Win11/+, 32.1 ± 2.8, n = 6; Pak6/+; GluRIIASP16/+, 39.3 ± 5.2, n = 5; Pak6/Df(3R)Win11, 40.7 ± 3.7, n = 6. The experimental genotypes GluRIIASP16, GluRIIASP16; Pak6/+, and GluRIIASP16; Pak3/Pak6 all showed significant increases in quantal content compared with wild type and genetic controls, indicating that homeostatic compensation has occurred. Values are as follows: GluRIIASP16, 58 ± 3.7 mV, n = 15; GluRIIASP16; Pak6/+, 48.8 ± 5.2 mV, n = 5; and GluRIIASP16; Pak3/Pak6, 63.6 ± 8.7, n = 6. C, Representative traces of evoked potentials (left; each trace represents the average of 10 individual traces) and spontaneous miniature potentials (right) from control [Df(3R)Win11/+] and Pak mutant NMJ [Pak6/Df(3R)Win11]. The traces show the reduction in quantal size in Pak mutant animals and the wild-type EPSP amplitude indicative of effective synaptic homeostasis. Calibration: 10 mV, 50 msec (for evoked release); 1 mV, 250 msec (for spontaneous traces). Significance is denoted as *p < 0.05; **p < 0.002; ***p < 0.00002.. Experimental description: Pak6 mutants and w1118 (WT) for first-instar experiments and yw for third-instar experiments were used.

Annotated activities:
1. activity of Pak [PMID 15295021]
   part of: regulation of neurotransmitter receptor localization to postsynaptic specialization membrane (occurs in neuromuscular junction) [PMID 15295021]

Gene products: Pak